Phenylalanine, tyrosine and tryptophan biosynthesis (SABIO-RK pathway)
Class: Amino Acid Metabolism

1. Diphosphate + N-(5-Phospho-D-ribosyl)anthranilate <-> 5-Phospho-alpha-D-ribose 1-diphosphate + Anthranilate
   anthranilate phosphoribosyltransferase (EC 2.4.2.18): Saccharomyces cerevisiae TRP4 (P07285); Sulfolobus solfataricus
   cofactors: Mg2+
2. N-(5-Phospho-D-ribosyl)anthranilate <-> 1-(2-Carboxyphenylamino)-1-deoxy-D-ribulose 5-phosphate
   phosphoribosylanthranilate isomerase (EC 5.3.1.24): Escherichia coli trpC (P00909); Saccharomyces cerevisiae trpC (P00909); Streptomyces coelicolor priA (P16250); Thermotoga maritima trpF (Q56320)
3. NADP+ + Shikimate <-> H+ + NADPH + 3-Dehydroshikimate
   shikimate dehydrogenase (EC 1.1.1.25): Arabidopsis thaliana EMB3004 (Q9SQT8); Aspergillus nidulans aromA (P07547); Escherichia coli aroE (P15770); Haemophilus influenzae aroE (P43876)
   quinate/shikimate dehydrogenase (EC 1.1.1.282): Escherichia coli ydiB (P0A6D5)
4. ATP + Shikimate <-> ADP + Shikimate 3-phosphate
   shikimate kinase (EC 2.7.1.71): Aspergillus nidulans aromA (P07547); Erwinia chrysanthemi aroL (P10880); Escherichia coli aroL (P0A6E1); Helicobacter pylori aroK (P56073), Q5GA17; Methanocaldococcus jannaschii; Mycobacterium tuberculosis aroK (P9WPY3)
   inhibitors (-): 2,4,6-Trinitrobenzenesulfonic acid; 3-Methoxy-4-{[2-({2-methoxy-4-[(4-oxo-2-thioxo-1,3-thiazolidin-5-ylidene)methyl]phenoxy}methyl)benzyl]oxy}benzaldehyde; 5-Bromo-2-(5-{[1-(3,4-dichlorophenyl)-3,5-dioxo-4-pyrazolidinylidene]methyl}-2-furyl)benzoic acid; NaCl; Sodium sulfate; Urea
5. PQQ + Shikimate <-> PQQH2 + 3-Dehydroshikimate
6. NAD+ + Shikimate <-> NADH + H+ + 3-Dehydroshikimate
   quinate/shikimate dehydrogenase (EC 1.1.1.282): Escherichia coli ydiB (P0A6D5)
7. Phosphoenolpyruvate + Shikimate 3-phosphate <-> Phosphate + 5-O-(1-Carboxyvinyl)-3-phosphoshikimate
   3-phosphoshikimate 1-carboxyvinyltransferase (EC 2.5.1.19): Bacillus subtilis aroA (P20691); Escherichia coli aroA (P0A6D3); Streptococcus pneumoniae aroA (Q9S400)
   activators (+): K+; NH4+; NH4Cl
   inhibitors (-): Glyphosate
8. Phosphoenolpyruvate + H2O + D-Erythrose 4-phosphate <-> Phosphate + 2-Dehydro-3-deoxy-D-arabino-heptonate 7-phosphate
   3-deoxy-7-phosphoheptulonate synthase (EC 2.5.1.54): Escherichia coli aroG (P0AB91); Mycobacterium tuberculosis aroG (O53512); Pyrococcus furiosus; Vigna radiata
   3-deoxy-8-phosphooctulonate synthase (EC 2.5.1.55): Escherichia coli kdsA (P0A715)
   activators (+): Mn2+
   inhibitors (-): Caffeate; L-Arogenate; Prephenate
   cofactors: Co2+; Cu2+; Mn2+; Zn2+
9. L-Serine + (3-Indolyl)-glycerol phosphate <-> D-Glyceraldehyde 3-phosphate + H2O + L-Tryptophan
   tryptophan synthase (EC 4.2.1.20): Escherichia coli trpA (P0A877), trpB (P0A879)
10. L-Serine + Indole <-> H2O + L-Tryptophan
   tryptophan synthase (EC 4.2.1.20): Escherichia coli trpA (P0A877), trpB (P0A879); Thermotoga maritima
11. L-Serine + (3-Indolyl)-glycerol phosphate <-> H2O + L-Tryptophan + Glyceraldehyde 3-phosphate
   tryptophan synthase (EC 4.2.1.20): Thermotoga maritima
12. ATP + L-Tyrosine + tRNA(Tyr) <-> Diphosphate + AMP + L-Tyrosyl-tRNA(Tyr)
   tyrosine---tRNA ligase (EC 6.1.1.1): Acanthamoeba polyphaga mimivirus YARS (Q5UPJ7); Escherichia coli tyrS (P0AGJ9); Methanocaldococcus jannaschii tyrS (Q57834); Thiobacillus ferrooxidans tyrS (P41256)
13. ATP + L-Phenylalanine + tRNA(Phe) <-> Diphosphate + AMP + L-Phenylalanyl-tRNA(Phe)
   phenylalanine---tRNA ligase (EC 6.1.1.20): Bacillus subtilis pheS (P17921), pheT (P17922); Escherichia coli pheT (P07395), pheS (P08312)
   inhibitors (-): Ochratoxine A; Phenyl-thiazolylurea-sulfonamido-tryptamine
14. L-Arogenate <-> H2O + L-Phenylalanine + CO2
   arogenate dehydratase (EC 4.2.1.91): Arabidopsis thaliana ADT5 (Q9FNJ8), ADT6 (Q9SGD6), ADT3 (Q9ZUY3); Nicotiana sylvestris; Pantoea agglomerans; Pseudomonas aeruginosa pheC (Q01269); Sorghum bicolor; Spinacia oleracea
   activators (+): L-Tyrosine; Tyrosine
   inhibitors (-): Prephenate
15. NAD+ + L-Arogenate <-> NADH + H+ + L-Tyrosine + CO2
   arogenate dehydrogenase (EC 1.3.1.43): Pseudomonas aeruginosa
16. NADP+ + L-Arogenate <-> H+ + L-Tyrosine + NADPH + CO2
   arogenate dehydrogenase (NADP+) (EC 1.3.1.78): Arabidopsis thaliana TYRAAT1 (Q944B6), TYRAAT2 (Q9LMR3); Vigna radiata
   inhibitors (-): AMP; Prephenate; cis-Aconitate; p-Hydroxymercuribenzoate
17. Oxaloacetate + L-Arogenate <-> L-Aspartate + Prephenate
   aspartate transaminase (EC 2.6.1.1): Arabidopsis thaliana PAT (Q9SIE1); Petunia hybrida PPA-AT (E9L7A5)
   cofactors: Pyridoxal phosphate
18. 2-Oxoglutarate + L-Arogenate <-> L-Glutamate + Prephenate
   aspartate transaminase (EC 2.6.1.1): Arabidopsis thaliana PAT (Q9SIE1); Petunia hybrida PPA-AT (E9L7A5)
   cofactors: Pyridoxal phosphate
19. L-Phenylalanine + 2-Oxoglutarate <-> L-Glutamate + Phenylpyruvate
   histidinol-phosphate transaminase (EC 2.6.1.9): Thermotoga maritima hisC (Q9X0D0); Zymomonas mobilis
   tyrosine transaminase (EC 2.6.1.5): Escherichia coli; Rattus norvegicus Tat (P04694); Trypanosoma cruzi P33447
   branched-chain-amino-acid transaminase (EC 2.6.1.42): Bacillus brevis; Methanococcus aeolicus ilvE (A6UWA0)
   aromatic-amino-acid transaminase (EC 2.6.1.57): Bacillus brevis; Methanococcus aeolicus; Saccharomyces cerevisiae ARO8 (P53090); Thermococcus litoralis OCC_04737 (Q9UWK8), OCC_04335 (Q9UWK9)
   aspartate transaminase (EC 2.6.1.1): Bacillus brevis
   cofactors: Pyridoxal phosphate
20. L-Tyrosine + 2-Oxoglutarate <-> L-Glutamate + 3-(4-Hydroxyphenyl)pyruvate
   histidinol-phosphate transaminase (EC 2.6.1.9): Thermotoga maritima hisC (Q9X0D0); Zymomonas mobilis
   tyrosine transaminase (EC 2.6.1.5): Klebsiella pneumoniae tyrB (O85746); Rattus norvegicus Tat (P04694); Thermococcus litoralis OCC_04737 (Q9UWK8), OCC_04335 (Q9UWK9); Trypanosoma cruzi P33447
   branched-chain-amino-acid transaminase (EC 2.6.1.42): Bacillus brevis; Methanococcus aeolicus ilvE (A6UWA0)
   aromatic-amino-acid transaminase (EC 2.6.1.57): Bacillus brevis; Methanococcus aeolicus; Saccharomyces cerevisiae ARO8 (P53090)
   aspartate transaminase (EC 2.6.1.1): Bacillus brevis; Escherichia coli aspC (P00509)
   cofactors: Pyridoxal phosphate
21. L-Glutamine + Chorismate <-> Pyruvate + L-Glutamate + Anthranilate
   anthranilate synthase (EC 4.1.3.27): Arabidopsis thaliana ASA1 (P32068), ASB1 (Q42565); Catharanthus roseus asa (Q9AW95); Escherichia coli trpE (P00895), trpGD (P00904); Pseudomonas putida trpE (P20579), pabA (Q88QR8); Saccharomyces cerevisiae TRP2 (P00899), TRP3 (P00937); Salmonella typhimurium trpE (P00898), trpGD (P00905)
   inhibitors (-): Iodoacetic acid; L-Tryptophan; Tryptophan
   cofactors: Mg2+
22. L-Phenylalanine + O2 + Tetrahydrobiopterin <-> H2O + L-Tyrosine + 6,7-Dihydrobiopterin
   phenylalanine 4-monooxygenase (EC 1.14.16.1): Homo sapiens PAH (P00439)
   tryptophan 5-monooxygenase (EC 1.14.16.4): Homo sapiens TPH1 (P17752), TPH2 (Q8IWU9); Oryctolagus cuniculus TPH1 (P17290)
   cofactors: Fe2+
23. NAD+ + Quinate <-> NADH + H+ + 3-Dehydroquinate
   quinate/shikimate dehydrogenase (EC 1.1.1.282): Escherichia coli ydiB (P0A6D5)
24. PQQ + Quinate <-> 3-Dehydroquinate + PQQH2
25. NADP+ + Quinate <-> H+ + NADPH + 3-Dehydroquinate
   quinate/shikimate dehydrogenase (EC 1.1.1.282): Escherichia coli ydiB (P0A6D5)
26. NAD+ + (-)-Shikimate <-> NADH + H+ + (-)-3-Dehydroshikimate
   hydroxycyclohexanecarboxylate dehydrogenase (EC 1.1.1.166): Lactobacillus plantarum
27. 1-(2-Carboxyphenylamino)-1-deoxy-D-ribulose 5-phosphate <-> H2O + CO2 + (3-Indolyl)-glycerol phosphate
   indole-3-glycerol-phosphate synthase (EC 4.1.1.48): Bacillus subtilis trpC (P03964); Escherichia coli trpC (P00909); Mycobacterium tuberculosis trpC (P9WFX7); Pseudomonas aeruginosa trpC (P20577); Pyrococcus furiosus; Saccharomyces cerevisiae TRP2 (P00899), TRP3 (P00937); Sulfolobus solfataricus trpC (Q06121); Thermotoga maritima trpC (Q56319)
   inhibitors (-): 1-[(2-Carboxyphenyl)amino]-1-deoxy-5-O-phosphono-D-ribitol; Phosphate
28. 3-Dehydroshikimate <-> H2O + 3,4-Dihydroxybenzoate
   3-dehydroshikimate dehydratase (EC 4.2.1.118): Bacillus anthracis asbF (Q81RQ4)
29. 5-O-(1-Carboxyvinyl)-3-phosphoshikimate <-> Phosphate + Chorismate
   chorismate synthase (EC 4.2.3.5): Neurospora crassa aro-2 (Q12640)
   cofactors: NADPH; Riboflavin-5-phosphate
30. 2-Dehydro-3-deoxy-D-arabino-heptonate 7-phosphate <-> Phosphate + 3-Dehydroquinate
   3-dehydroquinate synthase (EC 4.2.3.4): Actinidia chinensis DHQS (U3KRF2); Aspergillus nidulans aromA (P07547); Escherichia coli aroB (P07639); Pyrococcus furiosus aroB (Q8U0A8)
   cofactors: Co2+; NAD+
31. H2O + L-Phenylalanine + O2 <-> NH3 + H2O2 + Phenylpyruvate
   L-amino-acid oxidase (EC 1.4.3.2): Agkistrodon rhodostoma; Bungarus fasciatus; Daboia russelii G8XQX1, P0DI90, P86535; Naja kaouthia P0C2D4; Naja oxiana P0DI91; Ophiophagus hannah; Vipera berus berus P0C2D7
   inhibitors (-): Anthranilate; N-Acetyl-L-tryptophanamide; N-Acetyltryptophan
   cofactors: FAD
32. NAD+ + H2O + L-Phenylalanine <-> NADH + H+ + NH3 + Phenylpyruvate
   phenylalanine dehydrogenase (EC 1.4.1.20): Bacillus badius pdh (Q59224); Lysinibacillus sphaericus pdh (P23307); Thermoactinomyces intermedius pdh (P22823)
33. Pyruvate + L-Phenylalanine <-> L-Alanine + Phenylpyruvate
   aromatic-amino-acid transaminase (EC 2.6.1.57): Bacillus brevis; Saccharomyces cerevisiae ARO9 (P38840)
   cofactors: Pyridoxal phosphate
34. H2O + L-Tyrosine + O2 <-> NH3 + H2O2 + 3-(4-Hydroxyphenyl)pyruvate
   L-amino-acid oxidase (EC 1.4.3.2): Bungarus fasciatus A8QL52; Daboia russelii G8XQX1, P0DI90, P86535; Naja kaouthia P0C2D4; Ophiophagus hannah
   cofactors: FAD
35. NAD+ + H2O + L-Tyrosine <-> NADH + H+ + NH3 + 3-(4-Hydroxyphenyl)pyruvate
   phenylalanine dehydrogenase (EC 1.4.1.20): Bacillus badius pdh (Q59224); Lysinibacillus sphaericus pdh (P23307)
36. Pyruvate + L-Tyrosine <-> L-Alanine + 3-(4-Hydroxyphenyl)pyruvate
   alanine---oxo-acid transaminase (EC 2.6.1.12): Trypanosoma cruzi P33447
   tyrosine transaminase (EC 2.6.1.5): Klebsiella pneumoniae tyrB (O85746)
   aromatic-amino-acid transaminase (EC 2.6.1.57): Saccharomyces cerevisiae ARO9 (P38840)
   cofactors: Pyridoxal phosphate
37. NADP+ + Prephenate <-> H+ + NADPH + CO2 + 3-(4-Hydroxyphenyl)pyruvate
   prephenate dehydrogenase (NADP+) (EC 1.3.1.13): Vigna radiata
   arogenate dehydrogenase (NADP+) (EC 1.3.1.78): Arabidopsis thaliana TYRAAT2 (Q9LMR3)
   inhibitors (-): p-Hydroxymercuribenzoate
38. Prephenate <-> H2O + CO2 + Phenylpyruvate
   prephenate dehydratase (EC 4.2.1.51): Amycolatopsis methanolica pheA (Q44104); Arabidopsis thaliana ADT6 (Q9SGD6); Corynebacterium glutamicum pheA (P10341); Escherichia coli pheA (P0A9J8); Methanocaldococcus jannaschii pheA (Q58054); Mycobacterium tuberculosis pheA (P9WIC3); Pseudomonas aeruginosa pheC (Q01269), pheA (Q9HZ67)
   arogenate dehydratase (EC 4.2.1.91): Pantoea agglomerans
   activators (+): Tyrosine
   inhibitors (-): L-Arogenate; L-Phenylalanine; Phenylalanine
39. NAD+ + Prephenate <-> NADH + H+ + CO2 + 3-(4-Hydroxyphenyl)pyruvate
   prephenate dehydrogenase (EC 1.3.1.12): Escherichia coli; Pseudomonas aeruginosa
   inhibitors (-): L-Tyrosine
40. 3-Dehydroquinate <-> H2O + 3-Dehydroshikimate
   3-dehydroquinate dehydratase (EC 4.2.1.10): Aspergillus nidulans aromA (P07547); Escherichia coli aroD (P05194); Neurospora crassa aro-1 (Q8X071); Salmonella typhi aroD (P24670); Streptomyces coelicolor aroQ (P15474)
   inhibitors (-): Acetate; Cl-; D-Tartrate; Succinate
41. (3-Indolyl)-glycerol phosphate <-> D-Glyceraldehyde 3-phosphate + Indole
   tryptophan synthase (EC 4.2.1.20): Escherichia coli trpA (P0A877), trpB (P0A879); Thermotoga maritima
   indole-3-glycerol-phosphate lyase (EC 4.1.2.8): Zea mays BX1 (P42390)
42. NH3 + Chorismate <-> Pyruvate + H2O + Anthranilate
   anthranilate synthase (EC 4.1.3.27): Arabidopsis thaliana ASA1 (P32068); Catharanthus roseus asa (Q9AW95); Saccharomyces cerevisiae TRP2 (P00899), TRP3 (P00937); Zea mays
   cofactors: Mg2+
43. Chorismate <-> Prephenate
   chorismate mutase (EC 5.4.99.5): Arabidopsis thaliana; Bacillus subtilis aroH (P19080); Escherichia coli pheA (P0A9J8); Methanocaldococcus jannaschii aroQ (Q57696); Mycobacterium tuberculosis Rv1885c (P9WIB9), Rv0948c (P9WIC1); Pseudomonas aeruginosa pchB (Q51507), pheA (Q9HZ67); Solanum tuberosum; Ustilago maydis CMU1 (A0A0D1DWQ2), KWL1 (A0A1D6GNR3); Yersinia pestis pheA2 (Q7CHH5)
   activators (+): Tryptophan
   inhibitors (-): L-Phenylalanine; Phenylalanine; Prephenate; Tyrosine; ZmKWL1; endo-Oxabicyclic diacid